Pathway figure: Increased Biomass Yield of Lactococcus lactis by Reduced Overconsumption of Amino Acids and Increased Catalytic Activities of Enzymes
Paper: Increased Biomass Yield of Lactococcus lactis by Reduced Overconsumption of Amino Acids and Increased Catalytic Activities of Enzymes. Kaarel Adamberg, et al. PLoS One. 2012;7(10):e48223. PMC3485057, F4
Possible Homo sapiens genes, matched automatically to the figure's text: AIP, ACE, AA1

Caption: Fluxes are shown in C-mmol (gdw*h)−1 from A-stat experiments of Lactococcus lactis. Blue line represents average values of three independent experiments and red lines represent upper and lower values of standard deviations. Originally input values were experimentally measured at 20 time points and the other points were extrapolated between the measured values to calculate metabolic fluxes at interval of 0.01 h−1. Violet boxes are substrates, orange boxes are products and blue boxes intracellular metabolites. Diamonds illustrates proteins and pathways involved in the given conversion of metabolites. ace - acetate, lact - lactate, etOH - ethanol, Glc - glucose, Orn - ornithine, Glx - glutamate + glutamine, Asx - aspartate + asparagine, PPP - peptose phosphate pathway, Pyr - pyrimidine synthesis, Pur - purine synthesis, I_AA_Glu_Group - the sum of consumption of arginine, proline, glutamine and glutamate, I_AA_Ala_Group - the sum of consumption of alanine, asparagine, aspartate, cysteine, glycine, serine and threonine, I_AA_His_Group - the sum of consumption of histidine, isoleucine, leucine, lysine, methionine, phenylalanine, tryptophan, tyrosine and valine, X_prod_Pyr - unmeasured products to balance carbon in the calculations, X_prod_AA3 - unmeasured products from histidine, isoleucine, leucine, lysine, methionine, phenylalanine, tryptophan, tyrosine and valine to balance carbon in the calculations and X_prod_Glu - unmeasured products from arginine, proline, glutamine and glutamate to balance carbon in the calculations.
